xylan degradation locus of Dysgonomonas mossii DSM 22836 (PUL0648)

Experimentally studied polysaccharide utilization locus (dbCAN-PUL).
Substrate: xylan
Direction: degradation
Organism: Dysgonomonas mossii DSM 22836
Genome: NZ_GL892007.1, 234463-309097
Loci: HMPREF9456_RS11100-HMPREF9456_RS11280 (HMPREF9456_02254-HMPREF9456_02292)
Evidence: high performance anion exchange chromatography, substrate binding assay, thin layer chromatography, NMR, mass spectrometry, crystallization
PMID: 33667545
CAZyme families: CE1,CE1|CE1,CE20|CE20,CE6,GH10,GH115,GH146,GH31_4,GH43_1,GH43_10|CBM91,GH43_12|CBM91,GH43_29,GH43_29|CBM6,GH51_2,GH67,GH8,GH97
Paper: A polysaccharide utilization locus from the gut bacterium Dysgonomonas mossii encodes functionally distinct carbohydrate esterases. 33667545, J Biol Chem. 2021 Jan-Jun;296:100500. doi: 10.1016/j.jbc.2021.100500. Epub 2021 Mar 2.

The gut microbiota plays a central role in human health by enzymatically degrading dietary fiber and concomitantly excreting short chain fatty acids that are associated with manifold health benefits. The polysaccharide xylan is abundant in dietary fiber but noncarbohydrate decorations hinder efficient cleavage by glycoside hydrolases (GHs) and need to be addressed by carbohydrate esterases (CEs). Enzymes from carbohydrate esterase families 1 and 6 (CE1 and 6) perform key roles in xylan degradation by removing feruloyl and acetate decorations, yet little is known about these enzyme families especially with regard to their diversity in activity. Bacteroidetes bacteria are dominant members of the microbiota and often encode their carbohydrate-active enzymes in multigene polysaccharide utilization loci (PULs). Here we present the characterization of three CEs found in a PUL encoded by the gut Bacteroidete Dysgonomonas mossii. We demonstrate that the CEs are functionally distinct, with one highly efficient CE6 acetyl esterase and two CE1 enzymes with feruloyl esterase activities. One multidomain CE1 enzyme contains two CE1 domains: an N-terminal domain feruloyl esterase, and a C-terminal domain with minimal activity on model substrates. We present the structure of the C-terminal CE1 domain with the carbohydrate-binding module that bridges the two CE1 domains, as well as a complex of the same protein fragment with methyl ferulate. The investment of D. mossii in producing multiple CEs suggests that improved accessibility of xylan for GHs and cleavage of covalent polysaccharide-polysaccharide and lignin-polysaccharide bonds are important enzyme activities in the gut environment.

Genes in order:

HMPREF9456_RS11100, 1-2208 (-): CAZyme, GH10
HMPREF9456_RS11105, 2239-3279 (-): DUF5627 domain-containing protein
HMPREF9456_RS11110, 3315-5120 (-): RagB/SusD family nutrient uptake outer membrane protein
HMPREF9456_RS11115, 5135-7972 (-): SusC/RagA family TonB-linked outer membrane protein
HMPREF9456_RS11120, 8016-9959 (-): RagB/SusD family nutrient uptake outer membrane protein
HMPREF9456_RS11125, 9971-13114 (-): transporter, TC 1.B.14.6.1
HMPREF9456_RS11130, 13669-15393 (-): CAZyme, GH43_12 + CBM91
HMPREF9456_RS11135, 15677-16648 (-): CAZyme, GH43_1
HMPREF9456_RS11140, 16656-17786 (-): CAZyme, GH10
HMPREF9456_RS11145, 18578-22546 (+): transcription factor, HTH_AraC,HTH_AraC,DBD-SUPERFAMILY + 0035607,DBD-SUPERFAMILY + 0035607
HMPREF9456_RS11150, 22794-24821 (+): transketolase
HMPREF9456_RS11155, 24933-27296 (+): CAZyme, GH146
HMPREF9456_RS11160, 27393-28094 (-): signal transduction protein, NUDIX
HMPREF9456_RS11165, 28397-29548 (-): CAZyme, CE1
HMPREF9456_RS11170, 29569-30852 (-): CAZyme, GH8
HMPREF9456_RS11175, 30866-31714 (-): CAZyme, CE6
HMPREF9456_RS11180, 31773-33128 (-): CAZyme, GH43_29 + CBM6
HMPREF9456_RS11185, 33149-34483 (-): CAZyme, GH43_29 + CBM6
HMPREF9456_RS11190, 34492-36432 (-): CAZyme, GH97
HMPREF9456_RS11195, 36465-38912 (-): CAZyme, GH31_4
HMPREF9456_RS11200, 39048-42923 (-): transcription factor, HTH_AraC,HTH_AraC,DBD-SUPERFAMILY + 0035607
HMPREF9456_RS11205, 43308-43895 (+): signal transduction protein, NTP_transf_2
HMPREF9456_RS11210, 44041-46473 (-): CAZyme, GH51_2
HMPREF9456_RS11215, 46513-47469 (-): CAZyme, GH43_29
HMPREF9456_RS11220, 47595-49565 (-): CAZyme, CE1 + CE1
HMPREF9456_RS11225, 49668-51215 (-): CAZyme, GH43_10 + CBM91
HMPREF9456_RS11230, 52026-54545 (+): CAZyme, GH115
HMPREF9456_RS11235, 54557-56488 (+): CAZyme, CE20 + CE20
HMPREF9456_RS11240, 56501-57913 (+): transporter, TC 2.A.2.3.2
HMPREF9456_RS11245, 57939-59090 (+): CAZyme, GH10
HMPREF9456_RS11250, 59112-60086 (+): CAZyme, GH43_1
HMPREF9456_RS11255, 60190-62220 (+): CAZyme, GH67
HMPREF9456_RS11260 (uxuA), 62228-63400 (+): mannonate dehydratase
HMPREF9456_RS11265, 63397-64236 (+): SDR family oxidoreductase
HMPREF9456_RS11270, 64559-68566 (-): transcription factor, HTH_AraC,HTH_AraC,DBD-SUPERFAMILY + 0036286,DBD-SUPERFAMILY + 0035607
HMPREF9456_RS11275, 69349-72540 (+): transporter, TC 1.B.14.6.1
HMPREF9456_RS11280, 72560-74635 (+): transporter, TC 8.A.46.1.6